MNXR114383: 2-epi-5-epi-valiolone-7-phosphate 2-epimerase

Reaction: 2-epi-5-epi-valiolone 7-phosphate (MNXM145835) = 5-epi-valiolone 7-phosphate (MNXM146511)
Mass and charge balanced.
Compounds:
- 2-epi-5-epi-valiolone 7-phosphate (MNXM145835; chebi:84362), C7H11O9P, charge -2, SMILES O=C1C[C@@](O)(COP(=O)([O-])[O-])[C@@H](O)[C@H](O)[C@@H]1O
- 5-epi-valiolone 7-phosphate (MNXM146511; chebi:87125), C7H11O9P, charge -2, SMILES O=C1C[C@@](O)(COP(=O)([O-])[O-])[C@@H](O)[C@H](O)[C@H]1O
EC numbers: 5.1.3.35 (2-epi-5-epi-valiolone 7-phosphate 2-epimerase)

The same reaction in each source database:
- KEGG R11081 (2-epi-5-epi-valiolone-7-phosphate 2-epimerase): 2-epi-5-epi-Valiolone 7-phosphate <=> 5-epi-Valiolone 7-phosphate
- MetaCyc RXN-16712: 2-epi-5-epi-valiolone 7-phosphate = 5-epi-valiolone 7-phosphate
- Rhea 46932: 2-epi-5-epi-valiolone 7-phosphate = 5-epi-valiolone 7-phosphate
- ModelSEED rxn41135: (2S,3S,4S,5R)-2,3,4,5-tetrahydroxy-5-(phosphooxymethyl)cyclohexanone = (2R,3S,4S,5R)-2,3,4,5-tetrahydroxy-5-(phosphonooxymethyl)cyclohexanone
